# N1a-N5x:*-C8y:C8y-C8y; N1b-N4y:*-C8y:C1b+C8y-C1b+C8y; N4x-N5x:*-*:C8y+C8y-C8y+C8y
KEGG reaction class RC00960 (atom-type changes at the reaction centre, the different atoms and the matched atoms)

Substrate-product pairs:
  6,7-Dimethyl-8-(D-ribityl)lumazine / 5-Amino-6-(1-D-ribitylamino)uracil

Reactions:
  2 6,7-Dimethyl-8-(D-ribityl)lumazine <=> Riboflavin + 5-Amino-6-(1-D-ribitylamino)uracil (R00066)
  5-Amino-6-(1-D-ribitylamino)uracil + L-3,4-Dihydroxybutan-2-one 4-phosphate <=> 6,7-Dimethyl-8-(D-ribityl)lumazine + 2 H2O + Orthophosphate (R04457)

Pathways:
  Riboflavin metabolism (rn00740)
  Metabolic pathways (rn01100)
  Biosynthesis of secondary metabolites (rn01110)
  Biosynthesis of cofactors (rn01240)

Orthologs:
  riboflavin synthase [EC:2.5.1.9] (K00793)
  6,7-dimethyl-8-ribityllumazine synthase [EC:2.5.1.78] (K00794)
